acetyl-CoA:L-histidine N-acetyltransferase
KEGG reaction R01160

Equation
Acetyl-CoA + L-Histidine <=> CoA + N-Acetyl-L-histidine

Compounds
- CoA (C00010, C21H36N7O16P3S)
- Acetyl-CoA (C00024, C23H38N7O17P3S)
- L-Histidine (C00135, C6H9N3O2)
- N-Acetyl-L-histidine (C02997, C8H11N3O3)

Substrate-product pairs
- CoA / Acetyl-CoA (RC00004)
- L-Histidine / N-Acetyl-L-histidine (RC00064)

Enzymes
- histidine N-acetyltransferase (EC 2.3.1.33)

Cross-references
- RHEA: 24599
